MNXR196565: RXN-10735.c

Reaction: 8 malonyl-CoA (MNXM1106093) + 7 H(+) (MNXM1) = octaketide SEK4b (MNXM12513) + 8 CO2 (MNXM13) + 8 CoA (MNXM727276) + H2O (WATER)
Mass and charge balanced.
Compounds:
- malonyl-CoA (MNXM1106093; chebi:57384), C24H33N7O19P3S, charge -5, SMILES CC(C)(COP(=O)([O-])OP(=O)([O-])OC[C@H]1O[C@@H](N2C=NC3=C2N=CN=C3N)[C@H](O)[C@@H]1OP(=O)([O-])[O-])[C@@H](O)C(=O)NCCC(=O)NCCSC(=O)CC(=O)[O-]
- H(+) (MNXM1; mnx:PROTON), H, charge 1, SMILES [H+]
- octaketide SEK4b (MNXM12513; metacycM:CPD-11556), C16H13O7, charge -1, SMILES CC1=C2C(=O)CC(O)(CC3=CC([O-])=CC(=O)O3)OC2=CC(O)=C1
- CO2 (MNXM13; chebi:16526), CO2, charge 0, SMILES O=C=O
- CoA (MNXM727276; chebi:57287), C21H32N7O16P3S, charge -4, SMILES CC(C)(COP(=O)([O-])OP(=O)([O-])OC[C@H]1O[C@@H](N2C=NC3=C2N=CN=C3N)[C@H](O)[C@@H]1OP(=O)([O-])[O-])[C@@H](O)C(=O)NCCC(=O)NCCS
- H2O (WATER; mnx:WATER), H2O, charge 0, SMILES [H]O[H]

The same reaction in each source database:
- ModelSEED rxn21090 (RXN-10735.c): 7 H+ + 8 Malonyl-CoA = H2O + 8 CoA + 8 CO2 + SEK4b
